Left side:
- ATP [ATP(4−)] (inside): CHEBI:30616; formula C10H12N5O13P3, charge -4; SMILES Nc1ncnc2c1ncn2[C@@H]1O[C@H](COP(=O)([O-])OP(=O)([O-])OP(=O)([O-])[O-])[C@@H](O)[C@H]1O
Right side:
- ATP [ATP(4−)] (outside): CHEBI:30616; formula C10H12N5O13P3, charge -4; SMILES Nc1ncnc2c1ncn2[C@@H]1O[C@H](COP(=O)([O-])OP(=O)([O-])OP(=O)([O-])[O-])[C@@H](O)[C@H]1O
Reaction SMILES (left to right): NC1=NC=NC2=C1N=CN2[C@@H]1O[C@H](COP(=O)([O-])OP(=O)([O-])OP(=O)([O-])[O-])[C@@H](O)[C@H]1O>>NC1=NC=NC2=C1N=CN2[C@@H]1O[C@H](COP(=O)([O-])OP(=O)([O-])OP(=O)([O-])[O-])[C@@H](O)[C@H]1O
Status: approved, transport across a membrane, chemically balanced.

Enzymes curated in Swiss-Prot (38 proteins, 9 organisms):
- Homo sapiens (Human): VDAC1, Non-selective voltage-gated ion channel VDAC1 (P21796; curator inference; PMID:30061676); CALHM6, Calcium homeostasis modulator protein 6 (Q5R3K3; physiological direction left-to-right; by similarity); CALHM3, Calcium homeostasis modulator protein 3 (Q86XJ0; by similarity); CALHM1, Calcium homeostasis modulator protein 1 (Q8IU99; experimental; PMID:23467090, PMID:32832629); PANX3, Pannexin-3 (Q96QZ0; by similarity); PANX2, Pannexin-2 (Q96RD6; experimental; PMID:36869038); PANX1, Pannexin-1 (Q96RD7; by similarity); SLC17A9, Voltage-gated purine nucleotide uniporter SLC17A9 (Q9BYT1; experimental; PMID:18375752, PMID:23467297); SLC29A3, Equilibrative nucleoside transporter 3 (Q9BZD2; experimental; PMID:19164483); CALHM2, Calcium homeostasis modulator protein 2 (Q9HA72; physiological direction left-to-right; experimental; PMID:32832629); ANKH, Mineralization regulator ANKH (Q9HCJ1; physiological direction left-to-right; experimental; PMID:32639996, PMID:35147247)
- Mus musculus (Mouse): Calhm1, Calcium homeostasis modulator protein 1 (D3Z291; experimental; PMID:23467090, PMID:28734079, PMID:29681531, PMID:33788965); Calhm3, Calcium homeostasis modulator protein 3 (J3QMI4; experimental; PMID:29681531, PMID:33788965); Vdac1, Non-selective voltage-gated ion channel VDAC1 (Q60932; by similarity); Panx2, Pannexin-2 (Q6IMP4; by similarity); Calhm6, Calcium homeostasis modulator protein 6 (Q8C9E8; physiological direction left-to-right; experimental; PMID:36861806); Panx3, Pannexin-3 (Q8CEG0; experimental; PMID:21690309); Slc17a9, Voltage-gated purine nucleotide uniporter SLC17A9 (Q8VCL5; experimental; PMID:23876310, PMID:24962569, PMID:27477609); Calhm2, Calcium homeostasis modulator protein 2 (Q8VEC4; physiological direction left-to-right; experimental; PMID:29180673); Slc29a3, Equilibrative nucleoside transporter 3 (Q99P65; by similarity); Ankh, Mineralization regulator ANKH (Q9JHZ2; physiological direction left-to-right; experimental; PMID:32639996); Panx1, Pannexin-1 (Q9JIP4; experimental; PMID:30814251)
- Oryzias latipes (Japanese rice fish) (Japanese killifish): CALHM1, Calcium homeostasis modulator 1 (H2MCM1; experimental; PMID:32832629)
- Rattus norvegicus (Rat): Slc17a9, Voltage-gated purine nucleotide uniporter SLC17A9 (P0DX21; experimental; PMID:18375752); Ankh, Mineralization regulator ANKH (P58366; physiological direction left-to-right; by similarity); Panx1, Pannexin-1 (P60570; by similarity); Panx3, Pannexin-3 (P60572; by similarity); Calhm6, Calcium homeostasis modulator protein 6 (Q561R8; physiological direction left-to-right; by similarity); Calhm2, Calcium homeostasis modulator protein 2 (Q5RJQ8; physiological direction left-to-right; by similarity); Slc29a3, Equilibrative nucleoside transporter 3 (Q80WK7; by similarity); Vdac1, Non-selective voltage-gated ion channel VDAC1 (Q9Z2L0; by similarity)
- Bos taurus (Bovine): SLC29A3, Equilibrative nucleoside transporter 3 (A1A4N1; by similarity); VDAC1, Non-selective voltage-gated ion channel VDAC1 (P45879; by similarity); CALHM2, Calcium homeostasis modulator protein 2 (Q2HJ63; physiological direction left-to-right; by similarity)
- Oryctolagus cuniculus (Rabbit): VDAC1, Non-selective voltage-gated ion channel VDAC1 (Q9TT15; by similarity)
- Ovis aries (Sheep): VDAC1, Non-selective voltage-gated ion channel VDAC1 (A0A6P7EFR0; by similarity)
- Pongo abelii (Sumatran orangutan) (Pongo pygmaeus abelii): PANX1, Pannexin-1 (Q5REE3; by similarity)
- Sus scrofa (Pig): VDAC1, Non-selective voltage-gated ion channel VDAC1 (Q9MZ16; by similarity)

Literature: PMID:19164483, PMID:18375752, PMID:27477609

These participants make up RHEA:75687: ATP(in) = ATP(out)
Cross-references: Reactome R-HSA-9717392.2; Reactome R-HSA-9855161.1; Reactome R-HSA-9857649.1; Reactome R-HSA-9905999.1
